Organism: Homo sapiens
Source: DisGeNet, disease

Members (20):
AIPL1, CEP290, CRB1, CRX, GDF6, GUCY2D, IFT140, IMPDH1, IQCB1, KCNJ13, LCA5, LRAT, NMNAT1, PCYT1A, RD3, RDH12, RPE65, RPGRIP1, SPATA7, TULP1

Category: Leber Congenital Amaurosis